# Taurochenodeoxycholate
KEGG compound C05465
Also called: Taurochenodeoxycholic acid; Chenodeoxycholoyltaurine

[Properties]
Formula: C26H45NO6S
Exact mass: 499.2968
Mol weight: 499.71

[Reactions]
Taurochenodeoxycholate + H2O <=> Chenodeoxycholate + Taurine (R03977, EC 3.5.1.24, 3.5.1.74)
Taurochenodeoxycholate + [Reduced NADPH---hemoprotein reductase] + Oxygen <=> Taurohyocholate + [Oxidized NADPH---hemoprotein reductase] + H2O (R07205, EC 1.14.14.57)
Chenodeoxycholoyl-CoA + Taurine <=> Taurochenodeoxycholate + CoA (R08745, EC 2.3.1.65)

[Pathways]
Primary bile acid biosynthesis (map00120)
Secondary bile acid biosynthesis (map00121)
Bile secretion (map04976)
Cholesterol metabolism (map04979)

[Classification]
Lipids > ST  Sterol lipids > ST04 Bile acids and derivatives > ST0402 C26 bile acids, alcohols, and derivatives
Lipids > ST  Sterol lipids > ST05 Steroid conjugates > ST0504 Taurine conjugates

[Cross-references]
CAS: 516-35-8
PubChem: 7825
ChEBI: 16525 9407
LIPIDMAPS: LMST05040005
PDB-CCD: TUD[PDBj]
J-GLOBAL: J13.987D
